Good, the Bad and the New about Uric Acid in Cancer
The Good, the Bad and the New about Uric Acid in Cancer. Simone Allegrini, et al. Cancers (Basel). 2022 Oct;14(19):4959. PMC9561999, F2

Effect of UA on fructose metabolism in liver. Phosphorylation of fructose in liver is catalyzed by fructokinase (enzyme 1), which is not subjected to feedback inhibition and phosphorylates fructose as rapidly as it can, leading to intracellular ATP and phosphate depletion. The formed fructose-1-phospahte is cleaved by aldolase B (enzyme 2) into dihydroxyacetone phosphate (DHAP) and glyceraldehyde (GA). GA is phosphorylated to glyceraldehyde-3-phosphate (GA3P) (triokinase, enzyme 3), which can enter the glycolytic pathway or can be converted by triose phosphate isomerase (enzyme 4) into DHAP. In turn, DHAP, by glycerol-3-phosphate dehydrogenase (enzyme 5), is reduced to glycerol-3-phosphate (Gly-3-P), which contributes to the synthesis of triglycerides. As a consequence of ATP catabolism, AMP is generated. The deamination of AMP, catalyzed by AMP deaminase (enzyme 6), is accelerated, and AMP is channeled towards IMP, which is hydrolyzed by cytosolic-5’-nucleotidase II (enzyme 7) to inosine (Ino). In turn, Ino is phosphorolytically cleaved into hypoxanthine (Hyp) and ribose-1-phosphate (Rib-1-P) by purine nucleoside phosphorylase (enzyme 8). Rib-1-P can be mutated to ribose-5-phosphate and then converted to 5-phosphoribosyl-1- pyrophosphate (see ), thus contributing to the increase in purine de novo synthesis. Hyp, through the action of xanthine oxidoreductase (oxidase, enzyme 9 or dehydrogenase, enzyme 10), is converted to UA. UA exerts an inhibitory effect on AMPK (see Figure 4) and an activatory effect (through stimulation of ChREBP) on fructokinase (enzyme 1). UA also activates aldose reductase (enzyme 11) (through stimulation of NFAT5), enabling endogenous fructose production from glucose. In addition, UA promotes the translocation of NADPH oxidase 4 (NOX4) from cytosol to mitochondria, which increases mitochondrial ROS generation with inactivation of aconitase (enzyme 12). Citrate is released by the mitochondrion and then converted back, by cytosolic ATP-citrate lyase (enzyme 13), to acetyl-CoA, necessary for the synthesis of fatty acids and triglycerides. ChREBP: carbohydrate response element binding protein; NFAT5: nuclear factor of activated T-cells 5; OAA: oxalacetic acid; Xan: xanthine; AMPK: AMP-activated protein kinase; : activation; : inhibition; : increase.

Candidate Mus musculus genes, from OCR of the figure and alias matching: H20, Nox4, Nfat5
